Organism: Danio rerio (Zebrafish) (Brachydanio rerio)

Member: Prostaglandin E synthase 2, gene ptges2, UniProt Q7ZUC7, EC 5.3.99.3
  prostaglandin H2 => prostaglandin E2 [RHEA:12893]
  prostaglandin H2 => (12S)-hydroxy-(5Z,8E,10E)-heptadecatrienoate + malonaldehyde [RHEA:48644]
  Regulation: Isomerase activity is increased by sulfhydril compounds. Dithiothreitol (DTT) is most effective, followed by glutathione (GSH) and 2-mercaptoethanol.
  Location: Golgi apparatus membrane; Single-pass membrane protein
  Function: Isomerase that catalyzes the conversion of PGH2 into the more stable prostaglandin E2 (PGE2) (in vitro). The biological function and the GSH-dependent property of PTGES2 is still under debate (By similarity). In vivo, PTGES2 could form a complex with GSH and heme and would not participate in PGE2 synthesis but would catalyze the degradation of prostaglandin E2 H2 (PGH2) to 12(S)-hydroxy-5(Z),8(E),10(E)-heptadecatrienoic acid (HHT) and malondialdehyde (MDA) (By similarity).
  Evidence for the pathway: by similarity

Pathway: prostaglandin biosynthesis (lipid metabolism) in Danio rerio (Zebrafish) (Brachydanio rerio).
